A mathematical model (Mus musculus)

Compartments: cytosol (size 1) GO:0005829

Species
- Arr: initial 3.13e+07; UniProt P20443 Sag
- Ca2_buff: initial 42.857; CHEBI:29108; KEGG C00076
- Ca2_free: initial 0.6; CHEBI:29108; KEGG C00076
- G_GTP: initial 0; CHEBI:15996; UniProt Q3U6B2 Gpr183
- Ga_GDP: initial 0; CHEBI:17552; UniProt P27600 Gna12
- Ga_GTP: initial 0; CHEBI:15996; UniProt P27600 Gna12
- Ga_GTP_PDE_a_Ga_GTP: initial 0; CHEBI:15996; UniProt P09174 Pde6g; UniProt P27600 Gna12
- Ga_GTP_a_PDE_a_Ga_GTP: initial 0; CHEBI:15996; UniProt P27600 Gna12; UniProt P09174 Pde6g
- Gbg: initial 0; GO:0031680
- Gt: initial 3.6e+08; UniProt Q8CFY0 Tbl2
- Ops: initial 0; UniProt O35599 Opn1mw
- Ops_G: initial 0; UniProt Q3U6B2 Gpr183; UniProt O35599 Opn1mw
- Ops_G_GTP: initial 0; CHEBI:15996; UniProt O35599 Opn1mw; UniProt Q3U6B2 Gpr183
- Ops_Gt: initial 0; UniProt Q8CFY0 Tbl2; UniProt O35599 Opn1mw
- PDE: initial 1.335e+07; UniProt P09174 Pde6g
- PDE_Ga_GTP: initial 0; CHEBI:15996; UniProt P27600 Gna12; UniProt P09174 Pde6g
- PDE_a_Ga_GTP: initial 0; CHEBI:15996; UniProt P27600 Gna12; UniProt P09174 Pde6g
- R: initial 3.6e+09; UniProt P15409 Rho
- R0: initial 0; UniProt P15409 Rho
- R0_G: initial 0; UniProt P15409 Rho; UniProt Q3U6B2 Gpr183
- R0_G_GTP: initial 0; CHEBI:15996; UniProt P15409 Rho; UniProt Q3U6B2 Gpr183
- R0_Gt: initial 0; UniProt P15409 Rho; UniProt Q8CFY0 Tbl2
- R0_RKpre: initial 0; UniProt Q9WVL4 Grk1; UniProt P15409 Rho
- R1: initial 0; KEGG C02456
- R1_Arr: initial 0; UniProt P20443 Sag; KEGG C02456
- R1_G: initial 0; UniProt Q3U6B2 Gpr183; KEGG C02456
- R1_G_GTP: initial 0; CHEBI:15996; UniProt Q3U6B2 Gpr183; KEGG C02456
- R1_Gt: initial 0; UniProt Q8CFY0 Tbl2; KEGG C02456
- R1_RKpost: initial 0; UniProt Q9WVL4 Grk1; KEGG C02456
- R1_RKpre: initial 0; UniProt Q9WVL4 Grk1; KEGG C02456
- R2: initial 0; KEGG C02456
- R2_Arr: initial 0; UniProt P20443 Sag; KEGG C02456
- R2_G: initial 0; UniProt Q3U6B2 Gpr183; KEGG C02456
- R2_G_GTP: initial 0; CHEBI:15996; UniProt Q3U6B2 Gpr183; KEGG C02456
- R2_Gt: initial 0; UniProt Q8CFY0 Tbl2; KEGG C02456
- R2_RKpost: initial 0; UniProt Q9WVL4 Grk1; KEGG C02456
- R2_RKpre: initial 0; UniProt Q9WVL4 Grk1; KEGG C02456
- R3: initial 0; KEGG C02456
- R3_Arr: initial 0; UniProt P20443 Sag; KEGG C02456
- R3_G: initial 0; UniProt Q3U6B2 Gpr183; KEGG C02456
- R3_G_GTP: initial 0; CHEBI:15996; UniProt Q3U6B2 Gpr183; KEGG C02456
- R3_Gt: initial 0; UniProt Q8CFY0 Tbl2; KEGG C02456
- R3_RKpost: initial 0; UniProt Q9WVL4 Grk1; KEGG C02456
- R3_RKpre: initial 0; UniProt Q9WVL4 Grk1; KEGG C02456
- R4: initial 0; KEGG C02456
- R4_Arr: initial 0; UniProt P20443 Sag; KEGG C02456
- R4_G: initial 0; UniProt Q3U6B2 Gpr183; KEGG C02456
- R4_G_GTP: initial 0; CHEBI:15996; UniProt Q3U6B2 Gpr183; KEGG C02456
- R4_Gt: initial 0; UniProt Q8CFY0 Tbl2; KEGG C02456
- R4_RKpost: initial 0; UniProt Q9WVL4 Grk1; KEGG C02456
- R4_RKpre: initial 0; UniProt Q9WVL4 Grk1; KEGG C02456
- R5: initial 0; KEGG C02456
- R5_Arr: initial 0; UniProt P20443 Sag; KEGG C02456
- R5_G: initial 0; UniProt Q3U6B2 Gpr183; KEGG C02456
- R5_G_GTP: initial 0; CHEBI:15996; UniProt Q3U6B2 Gpr183; KEGG C02456
- R5_Gt: initial 0; UniProt Q8CFY0 Tbl2; KEGG C02456
- R5_RKpost: initial 0; UniProt Q9WVL4 Grk1; KEGG C02456
- R5_RKpre: initial 0; UniProt Q9WVL4 Grk1; KEGG C02456
- R6: initial 0; KEGG C02456
- R6_Arr: initial 0; UniProt P20443 Sag; KEGG C02456
- R6_G: initial 0; UniProt Q3U6B2 Gpr183; KEGG C02456
- R6_G_GTP: initial 0; CHEBI:15996; UniProt Q3U6B2 Gpr183; KEGG C02456
- R6_Gt: initial 0; UniProt Q8CFY0 Tbl2; KEGG C02456
- R6_RKpost: initial 0; UniProt Q9WVL4 Grk1; KEGG C02456
- R6_RKpre: initial 0; UniProt Q9WVL4 Grk1; KEGG C02456
- RGS: initial 3e+06; UniProt O54828 Rgs9
- RGS_Ga_GTP_a_PDE_a_Ga_GTP: initial 0; CHEBI:15996; UniProt P09174 Pde6g; UniProt P27600 Gna12; UniProt O54828 Rgs9
- RGS_PDE_a_Ga_GTP: initial 0; CHEBI:15996; UniProt O54828 Rgs9; UniProt P27600 Gna12; UniProt P09174 Pde6g
- RK: initial 10838; UniProt Q9WVL4 Grk1
- Rec_wCa2_RK: initial 4.20456e+06; CHEBI:29108; UniProt P34057 Rcvrn; UniProt Q9WVL4 Grk1
- cGMP: initial 4; CHEBI:16356

Reactions
1. v_r1: R => R0
   rate = stimulus * R / Rtot
   GO:0070141
2. v_r2_0: R0 + RK <=> R0_RKpre
   rate = kRK1_0 * RK * R0 - kRK2 * R0_RKpre
   GO:0006461
   Rn and RK binding before phospohorylation occurs
3. v_r2_1: R1 + RK <=> R1_RKpre
   rate = kRK1_1 * RK * R1 - kRK2 * R1_RKpre
   GO:0006461
   Rn and RK binding before phospohorylation occurs
4. v_r2_2: R2 + RK <=> R2_RKpre
   rate = kRK1_2 * RK * R2 - kRK2 * R2_RKpre
   GO:0006461
   Rn and RK binding before phospohorylation occurs
5. v_r2_3: R3 + RK <=> R3_RKpre
   rate = kRK1_3 * RK * R3 - kRK2 * R3_RKpre
   GO:0006461
   Rn and RK binding before phospohorylation occurs
6. v_r2_4: R4 + RK <=> R4_RKpre
   rate = kRK1_4 * RK * R4 - kRK2 * R4_RKpre
   GO:0006461
   Rn and RK binding before phospohorylation occurs
7. v_r2_5: R5 + RK <=> R5_RKpre
   rate = kRK1_5 * RK * R5 - kRK2 * R5_RKpre
   GO:0006461
   Rn and RK binding before phospohorylation occurs
8. v_r2_6: R6 + RK <=> R6_RKpre
   rate = kRK1_6 * RK * R6 - kRK2 * R6_RKpre
   GO:0006461
   Rn and RK binding before phospohorylation occurs
9. v_r3_0: R0_RKpre => R1_RKpost
   rate = kRK3_ATP * R0_RKpre
   GO:0016310
   Phosphorylation of Rn to Rn+1. In these reactions ATP (left) and ADP (right) are included in the rate constants
10. v_r3_1: R1_RKpre => R2_RKpost
   rate = kRK3_ATP * R1_RKpre
   GO:0016310
   Phosphorylation of Rn to Rn+1. In these reactions ATP (left) and ADP (right) are included in the rate constants
11. v_r3_2: R2_RKpre => R3_RKpost
   rate = kRK3_ATP * R2_RKpre
   GO:0016310
   Phosphorylation of Rn to Rn+1. In these reactions ATP (left) and ADP (right) are included in the rate constants
12. v_r3_3: R3_RKpre => R4_RKpost
   rate = kRK3_ATP * R3_RKpre
   GO:0016310
   Phosphorylation of Rn to Rn+1. In these reactions ATP (left) and ADP (right) are included in the rate constants
13. v_r3_4: R4_RKpre => R5_RKpost
   rate = kRK3_ATP * R4_RKpre
   GO:0016310
   Phosphorylation of Rn to Rn+1. In these reactions ATP (left) and ADP (right) are included in the rate constants
14. v_r3_5: R5_RKpre => R6_RKpost
   rate = kRK3_ATP * R5_RKpre
   GO:0016310
   Phosphorylation of Rn to Rn+1. In these reactions ATP (left) and ADP (right) are included in the rate constants
15. v_r4_1: R1_RKpost => R1 + RK
   rate = kRK4 * R1_RKpost
   GO:0043241
   Dissociation of Rn and RK
16. v_r4_2: R2_RKpost => R2 + RK
   rate = kRK4 * R2_RKpost
   GO:0043241
   Dissociation of Rn and RK
17. v_r4_3: R3_RKpost => R3 + RK
   rate = kRK4 * R3_RKpost
   GO:0043241
   Dissociation of Rn and RK
18. v_r4_4: R4_RKpost => R4 + RK
   rate = kRK4 * R4_RKpost
   GO:0043241
   Dissociation of Rn and RK
19. v_r4_5: R5_RKpost => R5 + RK
   rate = kRK4 * R5_RKpost
   GO:0043241
   Dissociation of Rn and RK
20. v_r4_6: R6_RKpost => R6 + RK
   rate = kRK4 * R6_RKpost
   GO:0043241
   Dissociation of Rn and RK
21. v_r5_1: Arr + R1 <=> R1_Arr
   rate = kA1_1 * Arr * R1 - kA2 * R1_Arr
   GO:0006461
   Binding of activated R to Arrestin
22. v_r5_2: Arr + R2 <=> R2_Arr
   rate = kA1_2 * Arr * R2 - kA2 * R2_Arr
   GO:0006461
   Binding of activated R to Arrestin
23. v_r5_3: Arr + R3 <=> R3_Arr
   rate = kA1_3 * Arr * R3 - kA2 * R3_Arr
   GO:0006461
   Binding of activated R to Arrestin
24. v_r5_4: Arr + R4 <=> R4_Arr
   rate = kA1_4 * Arr * R4 - kA2 * R4_Arr
   GO:0006461
   Binding of activated R to Arrestin
25. v_r5_5: Arr + R5 <=> R5_Arr
   rate = kA1_5 * Arr * R5 - kA2 * R5_Arr
   GO:0006461
   Binding of activated R to Arrestin
26. v_r5_6: Arr + R6 <=> R6_Arr
   rate = kA1_6 * Arr * R6 - kA2 * R6_Arr
   GO:0006461
   Binding of activated R to Arrestin
27. v_r6_1: R1_Arr => Arr + Ops
   rate = kA3 * R1_Arr
   GO:0046155
   Arrestin mediated R -> ops
28. v_r6_2: R2_Arr => Arr + Ops
   rate = kA3 * R2_Arr
   GO:0046155
   Arrestin mediated R -> ops
29. v_r6_3: R3_Arr => Arr + Ops
   rate = kA3 * R3_Arr
   GO:0046155
   Arrestin mediated R -> ops
30. v_r6_4: R4_Arr => Arr + Ops
   rate = kA3 * R4_Arr
   GO:0046155
   Arrestin mediated R -> ops
31. v_r6_5: R5_Arr => Arr + Ops
   rate = kA3 * R5_Arr
   GO:0046155
   Arrestin mediated R -> ops
32. v_r6_6: R6_Arr => Arr + Ops
   rate = kA3 * R6_Arr
   GO:0046155
   Arrestin mediated R -> ops
33. v_r7_0: R0 => Ops
   rate = ktherm * R0
   GO:0046155
   Thermal decay of R's catalytic active form MetaII. Rate constant from Xu et al. We assume that the rate constant is independent of the phosphorylation state. See Mitchell DC, Kibelbek J, Litman BJ. (Biochemistry, 1992) for further detail
34. v_r7_1: R1 => Ops
   rate = ktherm * R1
   GO:0046155
   Thermal decay of R's catalytic active form MetaII. Rate constant from Xu et al. We assume that the rate constant is independent of the phosphorylation state. See Mitchell DC, Kibelbek J, Litman BJ. (Biochemistry, 1992) for further detail
35. v_r7_2: R2 => Ops
   rate = ktherm * R2
   GO:0046155
   Thermal decay of R's catalytic active form MetaII. Rate constant from Xu et al. We assume that the rate constant is independent of the phosphorylation state. See Mitchell DC, Kibelbek J, Litman BJ. (Biochemistry, 1992) for further detail
36. v_r7_3: R3 => Ops
   rate = ktherm * R3
   GO:0046155
   Thermal decay of R's catalytic active form MetaII. Rate constant from Xu et al. We assume that the rate constant is independent of the phosphorylation state. See Mitchell DC, Kibelbek J, Litman BJ. (Biochemistry, 1992) for further detail
37. v_r7_4: R4 => Ops
   rate = ktherm * R4
   GO:0046155
   Thermal decay of R's catalytic active form MetaII. Rate constant from Xu et al. We assume that the rate constant is independent of the phosphorylation state. See Mitchell DC, Kibelbek J, Litman BJ. (Biochemistry, 1992) for further detail
38. v_r7_5: R5 => Ops
   rate = ktherm * R5
   GO:0046155
   Thermal decay of R's catalytic active form MetaII. Rate constant from Xu et al. We assume that the rate constant is independent of the phosphorylation state. See Mitchell DC, Kibelbek J, Litman BJ. (Biochemistry, 1992) for further detail
39. v_r7_6: R6 => Ops
   rate = ktherm * R6
   GO:0046155
   Thermal decay of R's catalytic active form MetaII. Rate constant from Xu et al. We assume that the rate constant is independent of the phosphorylation state. See Mitchell DC, Kibelbek J, Litman BJ. (Biochemistry, 1992) for further detail
40. v_r8: Gt + Ops <=> Ops_Gt
   rate = kOps * Ops * Gt - kG2 * Ops_Gt
   GO:0006461
   We assume the reverse reaction to occur with the same rate as v_r13_*
41. v_r9: Ops_Gt <=> Ops_G
   rate = kG3 * Ops_Gt - kG4_GDP * Ops_G
   GDP dissociation from Ops_Gt, GDP is taken into account in the rate constant. Here we assume the same kinetics as in reactions v_r14_*
42. v_r10: Ops_G => Ops_G_GTP
   rate = kG5_GTP * Ops_G
   GO:0005525
   GTP binding to Ops_G, GDP is taken into account in the rate constant. We assume the same kinetics as in reactions v_r15_*
43. v_r11: Ops_G_GTP => G_GTP + Ops
   rate = kG6 * Ops_G_GTP
   GO:0043241
   Ops_G_GTP dissociation to Ops and G_GTP, here G_GTP is the Gt heterotrimer with bound GTP. We assume the same kinetics as in reactions v_r16_*
44. v_r12: Ops => R
   rate = kRrecyc * Ops
   GO:0016063
   Similarly to Firsov et al. (2006) we consider the rate of Rho regeneration from Ops + 11cis_ret combination as a first order kinetics with the rate constant kRecyc implicitely including 11cis_ret concentration. See paper for details.
45. v_r13_0: Gt + R0 <=> R0_Gt
   rate = kG1_0 * Gt * R0 - kG2 * R0_Gt
   GO:0006461
   Rhodopsin and transducin binding
46. v_r13_1: Gt + R1 <=> R1_Gt
   rate = kG1_1 * Gt * R1 - kG2 * R1_Gt
   GO:0006461
   Rhodopsin and transducin binding
47. v_r13_2: Gt + R2 <=> R2_Gt
   rate = kG1_2 * Gt * R2 - kG2 * R2_Gt
   GO:0006461
   Rhodopsin and transducin binding
48. v_r13_3: Gt + R3 <=> R3_Gt
   rate = kG1_3 * Gt * R3 - kG2 * R3_Gt
   GO:0006461
   Rhodopsin and transducin binding
49. v_r13_4: Gt + R4 <=> R4_Gt
   rate = kG1_4 * Gt * R4 - kG2 * R4_Gt
   GO:0006461
   Rhodopsin and transducin binding
50. v_r13_5: Gt + R5 <=> R5_Gt
   rate = kG1_5 * Gt * R5 - kG2 * R5_Gt
   GO:0006461
   Rhodopsin and transducin binding
51. v_r13_6: Gt + R6 <=> R6_Gt
   rate = kG1_6 * Gt * R6 - kG2 * R6_Gt
   GO:0006461
   Rhodopsin and transducin binding
52. v_r14_0: R0_Gt <=> R0_G
   rate = kG3 * R0_Gt - kG4_GDP * R0_G
   GO:0046154
   GDP dissociation from Rn_Gt. GDP is taken into account in the rate constant
53. v_r14_1: R1_Gt <=> R1_G
   rate = kG3 * R1_Gt - kG4_GDP * R1_G
   GO:0046154
   GDP dissociation from Rn_Gt. GDP is taken into account in the rate constant
54. v_r14_2: R2_Gt <=> R2_G
   rate = kG3 * R2_Gt - kG4_GDP * R2_G
   GO:0046154
   GDP dissociation from Rn_Gt. GDP is taken into account in the rate constant
55. v_r14_3: R3_Gt <=> R3_G
   rate = kG3 * R3_Gt - kG4_GDP * R3_G
   GO:0046154
   GDP dissociation from Rn_Gt. GDP is taken into account in the rate constant
56. v_r14_4: R4_Gt <=> R4_G
   rate = kG3 * R4_Gt - kG4_GDP * R4_G
   GO:0046154
   GDP dissociation from Rn_Gt. GDP is taken into account in the rate constant
57. v_r14_5: R5_Gt <=> R5_G
   rate = kG3 * R5_Gt - kG4_GDP * R5_G
   GO:0046154
   GDP dissociation from Rn_Gt. GDP is taken into account in the rate constant
58. v_r14_6: R6_Gt <=> R6_G
   rate = kG3 * R6_Gt - kG4_GDP * R6_G
   GO:0046154
   GDP dissociation from Rn_Gt. GDP is taken into account in the rate constant
59. v_r15_0: R0_G => R0_G_GTP
   rate = kG5_GTP * R0_G
   GO:0005525
   GTP binding to Rn_G. GTP is taken into account in the rate constant. Here G is still a heterotrimer and GTP binds to such heterotrimer_R complex
60. v_r15_1: R1_G => R1_G_GTP
   rate = kG5_GTP * R1_G
   GO:0005525
   GTP binding to Rn_G. GTP is taken into account in the rate constant. Here G is still a heterotrimer and GTP binds to such heterotrimer_R complex
61. v_r15_2: R2_G => R2_G_GTP
   rate = kG5_GTP * R2_G
   GO:0005525
   GTP binding to Rn_G. GTP is taken into account in the rate constant. Here G is still a heterotrimer and GTP binds to such heterotrimer_R complex
62. v_r15_3: R3_G => R3_G_GTP
   rate = kG5_GTP * R3_G
   GO:0005525
   GTP binding to Rn_G. GTP is taken into account in the rate constant. Here G is still a heterotrimer and GTP binds to such heterotrimer_R complex
63. v_r15_4: R4_G => R4_G_GTP
   rate = kG5_GTP * R4_G
   GO:0005525
   GTP binding to Rn_G. GTP is taken into account in the rate constant. Here G is still a heterotrimer and GTP binds to such heterotrimer_R complex
64. v_r15_5: R5_G => R5_G_GTP
   rate = kG5_GTP * R5_G
   GO:0005525
   GTP binding to Rn_G. GTP is taken into account in the rate constant. Here G is still a heterotrimer and GTP binds to such heterotrimer_R complex
65. v_r15_6: R6_G => R6_G_GTP
   rate = kG5_GTP * R6_G
   GO:0005525
   GTP binding to Rn_G. GTP is taken into account in the rate constant. Here G is still a heterotrimer and GTP binds to such heterotrimer_R complex
66. v_r16_0: R0_G_GTP => G_GTP + R0
   rate = kG6 * R0_G_GTP
   GO:0043241
   Rn_G_GTP dissociation to Rn and G_GTP. Here G_GTP is the Gt heterotrimer with bound GTP
67. v_r16_1: R1_G_GTP => G_GTP + R1
   rate = kG6 * R1_G_GTP
   GO:0043241
   Rn_G_GTP dissociation to Rn and G_GTP. Here G_GTP is the Gt heterotrimer with bound GTP
68. v_r16_2: R2_G_GTP => G_GTP + R2
   rate = kG6 * R2_G_GTP
   GO:0043241
   Rn_G_GTP dissociation to Rn and G_GTP. Here G_GTP is the Gt heterotrimer with bound GTP
69. v_r16_3: R3_G_GTP => G_GTP + R3
   rate = kG6 * R3_G_GTP
   GO:0043241
   Rn_G_GTP dissociation to Rn and G_GTP. Here G_GTP is the Gt heterotrimer with bound GTP
70. v_r16_4: R4_G_GTP => G_GTP + R4
   rate = kG6 * R4_G_GTP
   GO:0043241
   Rn_G_GTP dissociation to Rn and G_GTP. Here G_GTP is the Gt heterotrimer with bound GTP
71. v_r16_5: R5_G_GTP => G_GTP + R5
   rate = kG6 * R5_G_GTP
   GO:0043241
   Rn_G_GTP dissociation to Rn and G_GTP. Here G_GTP is the Gt heterotrimer with bound GTP
72. v_r16_6: R6_G_GTP => G_GTP + R6
   rate = kG6 * R6_G_GTP
   GO:0043241
   Rn_G_GTP dissociation to Rn and G_GTP. Here G_GTP is the Gt heterotrimer with bound GTP
73. v_r17: G_GTP => Ga_GTP + Gbg
   rate = kG7 * G_GTP
   GO:0007201
   Dissociation of trimeric Gt into alpha and beta-gamma subunits
74. v_r18: Ga_GTP + PDE <=> PDE_Ga_GTP
   rate = kP1 * PDE * Ga_GTP - kP1_rev * PDE_Ga_GTP
   GO:0006461
   PDE activation. Here we have the following assumptions on the effector 1) Each PDE subunit may bind Ga_Gtp and become active independently from the other one and with no cooperativity, 2) A PDE hetero-tetramer can hence bind up to 2 different Ga_GTP and thus it works with its in vivo kcat (the reversible reaction is assumed to be possibly present but in this model its rate is set to zero)
75. v_r19: PDE_Ga_GTP => PDE_a_Ga_GTP
   rate = kP2 * PDE_Ga_GTP
   GO:0031334
76. v_r20: Ga_GTP + PDE_a_Ga_GTP => Ga_GTP_PDE_a_Ga_GTP
   rate = kP3 * PDE_a_Ga_GTP * Ga_GTP
   GO:0006461
   Here PDE has two Ga bound but only one active subunit
77. v_r21: Ga_GTP_PDE_a_Ga_GTP => Ga_GTP_a_PDE_a_Ga_GTP
   rate = kP4 * Ga_GTP_PDE_a_Ga_GTP
   GO:0031334
   Here PDE has two Ga bound and both its subunits are active
78. v_r22: Ga_GTP_a_PDE_a_Ga_GTP + RGS => RGS_Ga_GTP_a_PDE_a_Ga_GTP
   rate = kRGS1 * RGS * Ga_GTP_a_PDE_a_Ga_GTP
   GO:0006461
   RGS binds to a PDE-Ga complex with both active subunits to form a complex
79. v_r23: RGS_Ga_GTP_a_PDE_a_Ga_GTP => Ga_GDP + PDE_a_Ga_GTP + RGS
   rate = kRGS2 * RGS_Ga_GTP_a_PDE_a_Ga_GTP
   GO:0043241
   One out of two PDE subunits is deactivated and one GTP is hydrolyzed
80. v_r24: PDE_a_Ga_GTP + RGS => RGS_PDE_a_Ga_GTP
   rate = kRGS1 * RGS * PDE_a_Ga_GTP
   GO:0006461
   RGS binds to a PDE-Ga complex with one active subunit to form a complex. Here we assume that the association rate constant is the same as in v_r22
81. v_r25: RGS_PDE_a_Ga_GTP => Ga_GDP + PDE + RGS
   rate = kRGS2 * RGS_PDE_a_Ga_GTP
   GO:0043241
   The PDE subunit is deactivated and GTP is hydrolyzed. Here we assume that the deactivation/dissociation rate constant is the same as in v_r23
82. v_r26: PDE_a_Ga_GTP => Ga_GDP + PDE
   rate = kPDEshutoff * PDE_a_Ga_GTP
   GO:0006461
   Inactivation of the PDEa complex by Ga's GTPase capability
83. v_r27: Ga_GTP_a_PDE_a_Ga_GTP => Ga_GDP + PDE_a_Ga_GTP
   rate = kPDEshutoff * Ga_GTP_a_PDE_a_Ga_GTP
   GO:0043241
   Inactivation of the aPDEa complex by Ga's GTPase capability; here we assume that the same rate constant as above applies
84. v_r28: Ga_GTP => Ga_GDP
   rate = kGshutoff * Ga_GTP
   GO:0006184
   Here we assume, according to Felber et al. (1996) that Gt may hydrolize GTP to GDP, and hence inactivate
85. v_r29: Ga_GDP + Gbg => Gt
   rate = kGrecyc * Gbg * Ga_GDP
   GO:0032795
   Gt recycling... heterotrimer reconstitution
86. v_r30: RK <=> Rec_wCa2_RK
   modifier: Ca2_free (raises the rate)
   rate = kRec3 * Rec_wCa2 * RK - kRec4 * Rec_wCa2_RK
   GO:0050254
   RK inhibition by Rec_2Ca (Rec_wCa2 is determined using QSSA and not directly)
87. v_r31: Ca2_free <=> Ca2_buff
   rate = k1 * (eT - Ca2_buff) * Ca2_free - k2 * Ca2_buff
   GO:0006816
   Ca2+ association and dissociation from intracellular buffers, with total concentration eT
88. v_r32: Ca2_free => (nothing)
   rate = gammaCa * (Ca2_free - Ca2_0)
   Efflux of Ca2+ via the Na+/Ca2+ - K+ exchanger. Note that intracellular Ca2 cannot be lower than Ca2_0
89. v_r33: (nothing) => Ca2_free
   modifier: cGMP (raises the rate)
   rate = 1000000 * fCa * Jdark / ((2 + fCa) * F * Vcyto) * (cGMP / cGMPdark)^ncg
   Influx of extracellular Ca2+ through cGMP-gated cation channels
90. v_r34: (nothing) => cGMP
   modifier: Ca2_free (lowers the rate)
   rate = alfamax / (1 + (Ca2_free / Kc)^m)
   Synthesis by means of Guanylyl cyclase
91. v_r35: cGMP => (nothing)
   modifiers: Ga_GTP_a_PDE_a_Ga_GTP (raises the rate), PDE_a_Ga_GTP (raises the rate)
   rate = (betadark + betasub * E) * cGMP
   Hydrolysis by means of PDE

Rules and equations
- background = flashBG
- premag = flash0Mag / flash0Dur
- mag = flashMag / flashDur
- predur = flash0Dur
- dur = flashDur
- del = flashDel
- preflash = {premag if time <= predur; otherwise 0}
- testflash = {mag if time >= del and time <= del + dur; otherwise 0}
- stimulus = background + preflash + testflash + otherstimulus
- numConcFactor = 1 / (602200 * Vcyto)
- kRK1_1 = kRK1_0 * exp(-omega)
- kRK1_2 = kRK1_0 * exp((-omega) * 2)
- kRK1_3 = kRK1_0 * exp((-omega) * 3)
- kRK1_4 = kRK1_0 * exp((-omega) * 4)
- kRK1_5 = kRK1_0 * exp((-omega) * 5)
- kRK1_6 = 0
- kA1_1 = kArr * exp(omega_arr)
- kA1_2 = kArr * exp(omega_arr * 2)
- kA1_3 = kArr * exp(omega_arr * 3)
- kA1_4 = kArr * exp(omega_arr * 4)
- kA1_5 = kArr * exp(omega_arr * 5)
- kA1_6 = kArr * exp(omega_arr * 6)
- kG1_1 = kG1_0 * exp(-omega)
- kG1_2 = kG1_0 * exp((-omega) * 2)
- kG1_3 = kG1_0 * exp((-omega) * 3)
- kG1_4 = kG1_0 * exp((-omega) * 4)
- kG1_5 = kG1_0 * exp((-omega) * 5)
- kG1_6 = kG1_0 * exp((-omega) * 6)
- E = PDE_a_Ga_GTP + 2 * Ga_GTP_a_PDE_a_Ga_GTP
- Rec_wCa2 = (Rectot - Rec_wCa2_RK * numConcFactor) / (1 + (Kp / Ca2_free)^w)
- alfamax = betadark * cGMPdark * (1 + (Ca2dark / Kc)^m)
- J = 2 / (2 + fCa) * (cGMP / cGMPdark)^ncg * Jdark + fCa / (fCa + 2) * (Ca2_free - Ca2_0) / (Ca2dark - Ca2_0) * Jdark
- deltaJ = Jdark - J

Parameters
Rtot = 3.6e+09; PDEtot = 1.335e+07; Gtot = 3.6e+08; Rectot = 35; RGStot = 3e+06; ArrTot = 3.13e+07; flashBG = 0; flash0Dur = 0.001; flash0Mag = 0; flashDel = 0; flashDur = 0.001; flashMag = 0
otherstimulus = 0; kRK1_0 = 0.00764296; omega = 0.6; kRK2 = 250; RKdark = 10838; kRK3_ATP = 400; kRK4 = 20; omega_arr = 0.81323; kArr = 6.0918e-10; kA2 = 0.00323198; kA3 = 0.0445091; kOps = 6.1172e-13
kRrecyc = 0.0007; kG1_0 = 3.05861e-05; kG2 = 2250.34; kG3 = 2000; kG4_GDP = 600; kG5_GTP = 750; kG6 = 2000; kG7 = 200; kGrecyc = 2; kGshutoff = 0.05; kP1 = 0.0549715; kP1_rev = 0
kP2 = 940.706; kP3 = 1.49834e-09; kP4 = 21.0881; kPDEshutoff = 0.033; kRGS1 = 1.57e-07; kRGS2 = 256.07; kRec3 = 9.68777; kRec4 = 0.610084; Kp = 0.425272; w = 2; Vcyto = 1; Kc = 0.17
m = 2.5; betadark = 1.2; betasub = 0.00043; fCa = 0.2; Jdark = 29.7778; F = 96485.3; cGMPdark = 4; ncg = 3; gammaCa = 47.554; Ca2dark = 0.6; Ca2_0 = 0.01; k1 = 0.381529
k2 = 1.9094; eT = 400; ktherm = 0.0238

This is DellOrco2009_phototransduction (BioModels BIOMD0000000326).

Organism: Mus musculus
Publication: PMID 19756313
Annotated as: GO:0007602

This a model from the article:
Network-level analysis of light adaptation in rod cells under normal and altered conditions.
Dell'Orco D, Schmidt H, Mariani S, Fanelli F Mol Biosyst2009 Oct; 5(10):1232-46 19756313,
Abstract:
Photoreceptor cells finely adjust their sensitivity and electrical response according to changes in light stimuli as a direct consequence of the feedback and regulation mechanisms in the phototransduction cascade. In this study, we employed a systems biology approach to develop a dynamic model of vertebrate rod phototransduction that accounts for the details of the underlying biochemistry. Following a bottom-up strategy, we first reproduced the results of a robust model developed by Hamer et al. (Vis. Neurosci., 2005, 22(4), 417), and then added a number of additional cascade reactions including: (a) explicit reactions to simulate the interaction between the activated effector and the regulator of G-protein signalling (RGS); (b) a reaction for the reformation of the G-protein from separate subunits; (c) a reaction for rhodopsin (R) reconstitution from the association of the opsin apoprotein with the 11-cis-retinal chromophore; (d) reactions for the slow activation of the cascade by opsin. The extended network structure successfully reproduced a number of experimental conditions that were inaccessible to prior models. With a single set of parameters the model was able to predict qualitative and quantitative features of rod photoresponses to light stimuli ranging over five orders of magnitude, in normal and altered conditions, including genetic manipulations of the cascade components. In particular, the model reproduced the salient dynamic features of the rod from Rpe65(-/-) animals, a well established model for Leber congenital amaurosis and vitamin A deficiency. The results of this study suggest that a systems-level approach can help to unravel the adaptation mechanisms in normal and in disease-associated conditions on a molecular basis.
Note:
Figure 7 of the reference is reproduced here. Each plot is obtained by increasing flash strength. More details about generating the plots can be obtained from the comments in the curation figure (go to curation tab).